EC 6.4.1.1: pyruvate carboxylase (BRENDA) (part 4 of 6)
Reaction: ATP + pyruvate + HCO3- = ADP + phosphate + oxaloacetate

Protein in Starkeya novella: studied in [Charles 1984, Charles 1980]
Substrates and products in Starkeya novella: ATP + pyruvate + HCO3- -> ADP + phosphate + oxaloacetate [Charles 1984, Charles 1980]
Metals and ions in Starkeya novella: Co2+ (divalent cation required, activates with 58% of the efficiency relative to Mg2+) [Charles 1984]; Cs+ (monovalent cation required, order of efficiency: Rb+, K+, Cs+/ NH4+) [Charles 1984]; K+ (monovalent cation required, order of efficiency: Rb+, K+, Cs+/ NH4+) [Charles 1984]; Mg2+ (divalent cation required, Mg2+ is most effective, Km: 0.44 mM) [Charles 1984]; Mn2+ (divalent cation required, activates with 66% of the efficiency relative to Mg2+) [Charles 1984]; NH4+ (monovalent cation required, order of efficiency: Rb+, K+, Cs+/ NH4+) [Charles 1984]; Rb+ (monovalent cation required, Rb+ is most effective) [Charles 1984]; K+ [Charles 1980]; Mg2+ (required) [Charles 1980]; Mg2+ (Km: 0.44 mM) [Charles 1980]
Activators (+) in Starkeya novella: acetoacetyl-CoA (activation in decreasing order: acetyl-CoA, n-propanyl-CoA, n-butanoyl-CoA, malonyl-CoA/ CoA, acetoacetyl-CoA, oleoyl-CoA) [Charles 1984]; acetyl-CoA (best activator) [Charles 1984]; acetyl-CoA (activation in decreasing order: acetyl-CoA, n-propanoyl-CoA, n-butanoyl-CoA, malonyl-CoA, CoA, acetoacetyl-CoA, oleoyl-CoA) [Charles 1984]; acyl-CoA derivatives (activation in decreasing order: acetyl-CoA, n-propanyl-CoA, n-butanoyl-CoA, malonyl-CoA/ CoA, acetoacetyl-CoA, oleoyl-CoA) [Charles 1984]; malonyl-CoA (activation in decreasing order: acetyl-CoA, n-propanyl-CoA, n-butanoyl-CoA, malonyl-CoA/ CoA, acetoacetyl-CoA, oleoyl-CoA) [Charles 1984]; n-butanoyl-CoA (activation in decreasing order: acetyl-CoA, n-propanyl-CoA, n-butanoyl-CoA, malonyl-CoA/ CoA, acetoacetyl-CoA, oleoyl-CoA) [Charles 1984]; n-propanoyl-CoA (activation in decreasing order: acetyl-CoA, n-propanyl-CoA, n-butanoyl-CoA, malonyl-CoA/ CoA, acetoacetyl-CoA, oleoyl-CoA) [Charles 1984]; oleoyl-CoA (activation in decreasing order: acetyl-CoA, n-propanyl-CoA, n-butanoyl-CoA, malonyl-CoA/ CoA, acetoacetyl-CoA, oleoyl-CoA) [Charles 1984]; acetyl-CoA [Charles 1980]
Inhibitors (-) in Starkeya novella: ADP [Charles 1984]; CTP (in presence of ATP) [Charles 1984]; GTP (in presence of ATP) [Charles 1984]; HgCl2 (addition of Cys results in restoration of significant activity) [Charles 1984]; Hydroxypyruvate [Charles 1984]; ITP (in presence of ATP) [Charles 1984]; Mercuric acetate (addition of Cys results in restoration of significant activity) [Charles 1984]; oxaloacetate [Charles 1984]; p-hydroxymercuribenzoate [Charles 1984]; phosphate [Charles 1984]; Tris [Charles 1984]; UTP (in presence of ATP) [Charles 1984]; inhibition with physiological amounts of amino acids or dicarboxylate is not obtained [Charles 1980]
KM in Starkeya novella: 0.04 mM for ATP [Charles 1984]; 0.25 mM for pyruvate [Charles 1984]; 0.27 mM for HCO3- [Charles 1984]
Specific activity in Starkeya novella: 1.03 µmol/min/mg [Charles 1984]
pH optimum in Starkeya novella: 7.6 [Charles 1984]
Temperature optimum in Starkeya novella: 25-35 °C [Charles 1984]
Stability in Starkeya novella: freezing and thawing over a 16 h period results in rapid loss of activity [Charles 1984]
Storage in Starkeya novella: -20°C, pH 7.8, 2 weeks, 40% loss of activity [Charles 1984]

Protein in Bos taurus: calf [Barden 1975]; studied in [Agca 2004, Jitrapakdee 2008, Hazelton 2008a]; PC (Q29RK2) [Hazelton 2008b]
Reaction and mechanism in Bos taurus: ATP + pyruvate + HCO3- + H+ = ADP + phosphate + oxaloacetate (reaction mechanism, overview) [Jitrapakdee 2008]
Natural substrates and products in Bos taurus: ATP + pyruvate + HCO3- + H+ -> ADP + phosphate + oxaloacetate (the catalyzed anaplerotic reaction is very important replenishing oxaloacetate withdrawn from the tricarboxylic acid cycle for various pivotal biochemical pathways, overview. The enzyme is allosterically regulated by acetyl-CoA and aspartate. In addition to de novo fatty acid synthesis, pyruvate carboxylase is also involved in glyceroneogenesis, a pathway for synthesizing glycerol required for fatty acid re-esterification. Physiological functions and regulation, overview) [Jitrapakdee 2008]; ATP + pyruvate + HCO3- -> ADP + phosphate + oxaloacetate [Hazelton 2008a]; ATP + pyruvate + HCO3- -> ADP + phosphate + oxaloacetate (the enzyme catalyzes a pivotal reaction in gluconeogenesis and lipid metabolism in liver, and is a regulatory enzyme in gluconeogenesis that catalyzes the biotin-dependent carboxylation of pyruvate to form oxaloacetate) [Hazelton 2008b]
Substrates and products in Bos taurus: ATP + pyruvate + HCO3- -> ADP + phosphate + oxaloacetate [Barden 1975, Hazelton 2008b]; ATP + pyruvate + HCO3- + H+ -> ADP + phosphate + oxaloacetate [Jitrapakdee 2008]
Cofactors in Bos taurus: ATP (as MgATP2-, dependent on) [Jitrapakdee 2008]; biotin (dependent on, biotin is covalently attached to a specific lysine residue located about 35 residues from the C-terminus) [Jitrapakdee 2008]; ATP [Hazelton 2008a, Hazelton 2008b]
Metals and ions in Bos taurus: Mg2+ (as MgATP2-) [Jitrapakdee 2008]; Mg2+ [Hazelton 2008a, Hazelton 2008b]
Activators (+) in Bos taurus: acetyl-CoA (allosteric activator) [Jitrapakdee 2008]; starvation enhances pyruvate carboxylase activity. Short-term treatment with glucagon increases pyruvate carboxylase mRNA but does not result in an apparent change in protein levels or activity. Pyruvate carboxylase and PEP carboxykinase acts cooperatively [Jitrapakdee 2008]
Inhibitors (-) in Bos taurus: L-aspartate (allosteric inhibitor) [Jitrapakdee 2008]
Localisation in Bos taurus: mitochondrial matrix [Jitrapakdee 2008]
Source tissue in Bos taurus: liver [Agca 2004, Jitrapakdee 2008, Hazelton 2008b]; adipose tissue [Jitrapakdee 2008]; astrocyte [Jitrapakdee 2008]; brain [Jitrapakdee 2008]; erythrocyte [Jitrapakdee 2008]; kidney (cortex) [Jitrapakdee 2008]; tissue-specific expression. In dairy cows, the expression of the enzyme is markedly elevated during the transition from calving to lactation [Jitrapakdee 2008]; neuron [Jitrapakdee 2008]; pancreatic islet [Jitrapakdee 2008]; small intestine [Jitrapakdee 2008]
Subunits in Bos taurus: tetramer (4 * 12000, SDS-PAGE) [Barden 1975]; all three functional domains, biotin carboxylase, carboxytransferase and biotin carboxyl carrier protein, are located on a single polypeptide chain, domain structures, overview [Jitrapakdee 2008]; tetramer (4 * 120000-130000, alpha4) [Jitrapakdee 2008]
Molecular weight in Bos taurus: 12000 Da (4 * 12000, SDS-PAGE) [Barden 1975]; 500000 Da (approach to equilibrium ultracentrifugation) [Barden 1975]
Cloning in Bos taurus: key cognate transcription factors regulating tissue-specific expression. The proximal promoter of the bovine PC gene mediates the mRNA variants that are restricted to gluconeogenic and lipogenic tissues, transcriptional regulation, overview [Jitrapakdee 2008]; the enzyme is expressed in 6 alternatively spliced variants that share a common ORF but differ in the 5'UTRs, resulting in different translational efficiencies, overview. In vitro transcription and translation by rabbit reticulocyte lysate as luciferase-linked protein, functional synthesis of luciferase, overview [Hazelton 2008a]; DNA and amino acid sequence determination and analysis, identification of promoter regions of bovine pyruvate carboxylase, putative transcription factor binding sites of promoter P1 and of P2, overview [Hazelton 2008b]

Protein in Mycolicibacterium smegmatis: studied in [Mukhopadhyay 2000b]; pyc (A0QV14) [Lazar 2017]
Natural substrates and products in Mycolicibacterium smegmatis: ATP + pyruvate + HCO3- -> ADP + phosphate + oxaloacetate (anaplerotic enzyme) [Mukhopadhyay 2000b]
Substrates and products in Mycolicibacterium smegmatis: ATP + pyruvate + HCO3- -> ADP + phosphate + oxaloacetate [Mukhopadhyay 2000b]
Cofactors in Mycolicibacterium smegmatis: biotin [Mukhopadhyay 2000b]
Metals and ions in Mycolicibacterium smegmatis: Co2+ (can replace Mg2+ with little efficiency) [Mukhopadhyay 2000b]; Mg2+ (requirement) [Mukhopadhyay 2000b]; Mn2+ (can replace Mg2+ with little efficiency) [Mukhopadhyay 2000b]
Activators (+) in Mycolicibacterium smegmatis: acetyl-CoA (dependent, half maximal activation at 0.014 mM) [Mukhopadhyay 2000b]; butyryl-CoA (can replace acetyl-CoA with little efficiency) [Mukhopadhyay 2000b]; propionyl-CoA (can replace acetyl-CoA with little efficiency) [Mukhopadhyay 2000b]
Inhibitors (-) in Mycolicibacterium smegmatis: ADP [Mukhopadhyay 2000b]; ATP [Mukhopadhyay 2000b]; Co2+ (at excess concentrations) [Mukhopadhyay 2000b]; L-aspartate (47% inhibition at 10 mM) [Mukhopadhyay 2000b]; Mg2+ (at excess concentrations) [Mukhopadhyay 2000b]; Mn2+ (at excess concentrations) [Mukhopadhyay 2000b]; no inhibitors: glutamate and alpha-ketoglutarate [Mukhopadhyay 2000b]
Ki in Mycolicibacterium smegmatis: 2.24 mM for ATP (45°C, pH 8) [Mukhopadhyay 2000b]
KM in Mycolicibacterium smegmatis: 0.2 mM for ATP (37°C and 45°C, pH 8, Mg2+ concentration higher than ATP concentration) [Mukhopadhyay 2000b]; 0.3 mM for pyruvate (37°C, pH 8) [Mukhopadhyay 2000b]; 0.45 mM for pyruvate (45°C, pH 8) [Mukhopadhyay 2000b]; 1.26 mM for ATP (37°C, pH 8, Mg2+ concentration equal to that of ATP) [Mukhopadhyay 2000b]; 3 mM for HCO3- (37°C, pH 8) [Mukhopadhyay 2000b]; 4.6 mM for HCO3- (45°C, pH 8) [Mukhopadhyay 2000b]; 9.2 mM for ATP (45°C, pH 8, Mg2+ concentration equal to that of ATP) [Mukhopadhyay 2000b]
Specific activity in Mycolicibacterium smegmatis: 150 µmol/min/mg [Mukhopadhyay 2000b]
Function in Mycolicibacterium smegmatis: physiological function (a gene disruption strain is auxotrohp for biotin due to failure to transcriptionally induce late stage biotin biosynthetic genes in low biotin conditions. Catalytically active Pyc is required and can be supported by Mycobacterium tuberculosis Pyc) [Lazar 2017]
Subunits in Mycolicibacterium smegmatis: multimer (x * 120000, SDS-PAGE) [Mukhopadhyay 2000b]
Molecular weight in Mycolicibacterium smegmatis: 120000 Da (x * 120000, SDS-PAGE) [Mukhopadhyay 2000b]
Storage in Mycolicibacterium smegmatis: -70°C, 90% activity after 1 month in the presence of 10% inositol, 30% loss of activity after 24 h without inositol [Mukhopadhyay 2000b]; 4°C, 90% activity after 1 month in the presence of 10% inositol, 30% loss of activity after 24 h without inositol [Mukhopadhyay 2000b]
Names used in Mycolicibacterium smegmatis: PC [Mukhopadhyay 2000b]; PYC [Mukhopadhyay 2000b, Lazar 2017]; MSmeg_2412 [Lazar 2017]

Protein in Mus musculus: studied in [Jitrapakdee 2008, Si 2009]; type 2 diabetic Agouti-K mice [Han 2010]
Reaction and mechanism in Mus musculus: ATP + pyruvate + HCO3- + H+ = ADP + phosphate + oxaloacetate (reaction mechanism, overview) [Jitrapakdee 2008]
Natural substrates and products in Mus musculus: ATP + pyruvate + HCO3- -> ADP + phosphate + oxaloacetate (the catalyzed anaplerotic reaction is very important replenishing oxaloacetate withdrawn from the tricarboxylic acid cycle for various pivotal biochemical pathways, overview. The enzyme is allosterically regulated by acetyl-CoA and aspartate. In addition to de novo fatty acid synthesis, pyruvate carboxylase is also involved in glyceroneogenesis, a pathway for synthesizing glycerol required for fatty acid re-esterification. Physiological functions and regulation, overview) [Jitrapakdee 2008]; starvation enhances pyruvate carboxylase activity, whereas diabetes also increases gluconeogenesis through enhanced uptake of substrate and increased flux through liver pyruvate carboxylase mice [Jitrapakdee 2008]
Substrates and products in Mus musculus: ATP + pyruvate + HCO3- + H+ -> ADP + phosphate + oxaloacetate [Jitrapakdee 2008]; the enzyme in adipocytes interacts with prohibitin, a protein involved in mitochondrial biogenesis [Jitrapakdee 2008]
Cofactors in Mus musculus: ATP (as MgATP2-, dependent on) [Jitrapakdee 2008]; biotin (dependent on, biotin is covalently attached to a specific lysine residue located about 35 residues from the C-terminus) [Jitrapakdee 2008]
Metals and ions in Mus musculus: Mg2+ (as MgATP2-) [Jitrapakdee 2008]
Activators (+) in Mus musculus: acetyl-CoA (allosteric activator) [Jitrapakdee 2008]; starvation enhances pyruvate carboxylase activity. Peroxisome-proliferator-activated receptor gamma increases enzyme expression in adipocytes. Rosiglitazone or other thiazolidinediones induce the enzyme expression. Pyruvate carboxylase and PEP carboxykinaseacts cooperatively [Jitrapakdee 2008]
Inhibitors (-) in Mus musculus: L-aspartate (allosteric inhibitor) [Jitrapakdee 2008]; phenylacetate (treatment of cultured 3T3-L1 adipocytes. Inhibiting the enzyme over several days does not alter the adipocyte differentiation program. The main metabolic effects are to up-regulate intracellular lipolysis and decrease triglyceride accumulation. Inhibition also up-regulates glycolysis) [Si 2009]
Localisation in Mus musculus: mitochondrial matrix [Jitrapakdee 2008]
Source tissue in Mus musculus: 3T3-L1 cell [Jitrapakdee 2008, Si 2009]; adipocyte (tight regulation of enzyme expression with differentiation) [Jitrapakdee 2008]; adipose tissue [Jitrapakdee 2008]; astrocyte [Jitrapakdee 2008]; brain [Jitrapakdee 2008]; erythrocyte [Jitrapakdee 2008]; kidney (cortex) [Jitrapakdee 2008]; liver [Jitrapakdee 2008]; tissue-specific expression. In murine 3T3-L1 adipocytes, pyruvate carboxylase protein, its activity and mRNA are elevated in parallel with other key lipogenic enzymes, which increase concomitantly with the accumulation of lipid droplets during terminal differentiation of adipocytes [Jitrapakdee 2008]; neuron [Jitrapakdee 2008]; pancreatic islet [Jitrapakdee 2008, Han 2010]; small intestine [Jitrapakdee 2008]
Variants in Mus musculus: transgenic mice carrying a dominant-negative mutant CREB show a global reduction of gluconeogenic enzymes including PC, PEPCK and glucose 6-phosphatase [Jitrapakdee 2008]
Subunits in Mus musculus: all three functional domains, biotin carboxylase, carboxytransferase and biotin carboxyl carrier protein, are located on a single polypeptide chain, domain structures, overview [Jitrapakdee 2008]; tetramer (4 * 120000-130000, alpha4) [Jitrapakdee 2008]
Cloning in Mus musculus: DNA and amino acid sequence determination and analysis, genetic structure, key cognate transcription factors regulating tissue-specific expression, transcriptional regulation, overview [Jitrapakdee 2008]
Application in Mus musculus: medicine (in mildly hyperglycemic type 2 diabetic Agouti-K mice, islet pyruvate carboxylase activity, but not protein level, is increased 1.7fold. In severely hyperglycemic type 2 diabetic Agouti-K mice, islet pyruvate carboxylase activity and protein level are reduced. all other changes including insulin secretion and islet morphology in diabetic Agouti K mice are similar to those of obese Agouti mice) [Han 2010]; medicine (treatment of cultured 3T3-L1 adipocytes with inhibitor phenylacetate. Inhibiting the enzyme over several days does not alter the adipocyte differentiation program. The main metabolic effects are to up-regulate intracellular lipolysis and decrease triglyceride accumulation. Inhibition also up-regulates glycolysis. The reduction in triglycerides is due to decreased de novo fatty acid synthesis. Exogenous addition of free fatty acids dose-dependently increases the cellular triglyceride level in the inhibitor-treated adipocytes, but not in untreated control cells) [Si 2009]

Protein in Methanocaldococcus jannaschii: studied in [Mukhopadhyay 2000a]
Natural substrates and products in Methanocaldococcus jannaschii: ATP + pyruvate + HCO3- -> ADP + phosphate + oxaloacetate [Mukhopadhyay 2000a]
Cofactors in Methanocaldococcus jannaschii: biotin [Mukhopadhyay 2000a]
Metals and ions in Methanocaldococcus jannaschii: Co2+ (can poorly replace Mg2+) [Mukhopadhyay 2000a]; KCl (optimal concentration: 0.175 mM, activates at lower concentrations, inhibits at higher concentrations) [Mukhopadhyay 2000a]; Mg2+ (required, inhibits at higher concentrations) [Mukhopadhyay 2000a]; Mn2+ (can poorly replace Mg2+) [Mukhopadhyay 2000a]
Inhibitors (-) in Methanocaldococcus jannaschii: ADP [Mukhopadhyay 2000a]; ATP [Mukhopadhyay 2000a]; Avidin (100 molar excess amount completely inhibits after 5 min) [Mukhopadhyay 2000a]; KCl (activates at lower concentrations, inhibits at higher concentrations) [Mukhopadhyay 2000a]; Mg2+ (when Mg2+ concentration in the assay exceeds that of ATP) [Mukhopadhyay 2000a]
Ki in Methanocaldococcus jannaschii: 0.89 mM for ADP (80°C, pH 8.5) [Mukhopadhyay 2000a]; 5.34 mM for ATP (80°C, pH 8.5) [Mukhopadhyay 2000a]
KM in Methanocaldococcus jannaschii: 0.22 mM for HCO3- (80°C, pH 8.5) [Mukhopadhyay 2000a]; 0.374 mM for ATP (80°C, pH 8.5) [Mukhopadhyay 2000a]; 0.53 mM for pyruvate (80°C, pH 8.5) [Mukhopadhyay 2000a]
Subunits in Methanocaldococcus jannaschii: octamer (alpha4,beta4, 4 * 55000 + 4 * 65000, the 65000 Da subunit is biotinylated, the 55000 Da subunit is not, SDS-PAGE) [Mukhopadhyay 2000a]
Molecular weight in Methanocaldococcus jannaschii: 55000 Da (alpha4,beta4, 4 * 55000 + 4 * 65000, the 65000 Da subunit is biotinylated, the 55000 Da subunit is not, SDS-PAGE) [Mukhopadhyay 2000a]; 65000 Da (alpha4,beta4, 4 * 55000 + 4 * 65000, the 65000 Da subunit is biotinylated, the 55000 Da subunit is not, SDS-PAGE) [Mukhopadhyay 2000a]; 480000 Da (gel filtration, Stokes' radius) [Mukhopadhyay 2000a]
pH optimum in Methanocaldococcus jannaschii: 8.5 [Mukhopadhyay 2000a]
Temperature optimum in Methanocaldococcus jannaschii: 80-90 °C [Mukhopadhyay 2000a]
Thermal stability in Methanocaldococcus jannaschii: 80 °C (rapid inactivation, t1/2: 1 h in 100 mM Tris/HCl, pH 7, sulfate salts provide partial protection) [Mukhopadhyay 2000a]
Storage in Methanocaldococcus jannaschii: -20°C, stable, purified enzyme, 75% activity after 5 days [Mukhopadhyay 2000a]; -80°C, stable, purified enzyme, 75% activity after 5 days [Mukhopadhyay 2000a]; 4°C, stable, purified enzyme, 83-85% activity after 36 h [Mukhopadhyay 2000a]

Protein in Arthrobacter globiformis: studied in [Gurr 1977]
Substrates and products in Arthrobacter globiformis: ATP + pyruvate + HCO3- -> ADP + phosphate + oxaloacetate [Gurr 1977]; ATP + pyruvate + HCO3- -> ADP + phosphate + oxaloacetate (ATP in form of MgATP2-) [Gurr 1977]
Cofactors in Arthrobacter globiformis: biotin (enzyme contains biotin) [Gurr 1977]
Metals and ions in Arthrobacter globiformis: K+ (increases activity by a maximum of 27% at 70 mM) [Gurr 1977]; Mg2+ (activates) [Gurr 1977]; Mg2+ (Km: 0.7 mM) [Gurr 1977]; NH4+ (increases activity by a maximum of 39% at 80 mM) [Gurr 1977]
Activators (+) in Arthrobacter globiformis: acetyl-CoA (activates) [Gurr 1977]; acetyl-CoA (in absence of acetyl-CoA the maximal rate of oxaloacetate synthesis is 4% of that obtained in presence of saturating concentrations of acetyl-CoA) [Gurr 1977]
Inhibitors (-) in Arthrobacter globiformis: Avidin [Gurr 1977]; L-Asp [Gurr 1977]; Na+ (slight) [Gurr 1977]
KM in Arthrobacter globiformis: 0.08 mM for ATP [Gurr 1977]; 0.33 mM for HCO3- [Gurr 1977]; 1.86 mM for pyruvate [Gurr 1977]
Specific activity in Arthrobacter globiformis: 27 µmol/min/mg [Gurr 1977]
Subunits in Arthrobacter globiformis: tetramer (4 * 130000, SDS-PAGE) [Gurr 1977]
Molecular weight in Arthrobacter globiformis: 130000 Da (4 * 130000, SDS-PAGE) [Gurr 1977]
pH optimum in Arthrobacter globiformis: 6.6 (in presence of 5 mM Mn2+) [Gurr 1977]; 7.6 (in presence of 5 mM Mg2+) [Gurr 1977]
Thermal stability in Arthrobacter globiformis: cold inactivation [Gurr 1977]; 10 mM potassium phosphate, 10 mM KCl, 1 mM EDTA, 0.1 mM DTT, pH 6.8, potassium phosphate-KCl buffer, 50% loss of activity after 10 min [Gurr 1977]
Stability in Arthrobacter globiformis: acetyl-CoA and sodium pyruvate protects against cold inactivation. L-Asp decreases inactivation, 1 M sucrose gives complete protection [Gurr 1977]; the presence of KCl at 10, 20, 50, and 100 mM potassium phosphate buffer-KCl buffer at 0°C leads to 85%, 44%, 17% and 0% loss of activity [Gurr 1977]
Storage in Arthrobacter globiformis: 0°C, 10 mM potassium phosphate, 10 mM KCl, 1 mM EDTA, 0.1 mM DTT, pH 6.8, potassium phosphate-KCl buffer, 50% loss of activity after 10 min [Gurr 1977]

Protein in Geobacillus stearothermophilus: studied in [Cazzulo 1970, Jitrapakdee 1999b]
Reaction and mechanism in Geobacillus stearothermophilus: ATP + pyruvate + HCO3- + H+ = ADP + phosphate + oxaloacetate (mechanism) [Jitrapakdee 1999b]
Natural substrates and products in Geobacillus stearothermophilus: ATP + pyruvate + HCO3- <=> ADP + phosphate + oxaloacetate [Jitrapakdee 1999b]
Substrates and products in Geobacillus stearothermophilus: ATP + pyruvate + HCO3- -> ADP + phosphate + oxaloacetate [Cazzulo 1970]
Cofactors in Geobacillus stearothermophilus: biotin (activates through biotinylation of apoenzyme to holoenzyme) [Jitrapakdee 1999b]
Metals and ions in Geobacillus stearothermophilus: K+ (activates) [Cazzulo 1970]; K+ (Km: 20 mM) [Cazzulo 1970]; Mg2+ (activates) [Cazzulo 1970]; Mg2+ (the presence of MgCl2 in excess of ATP produces a more than 3fold activation) [Cazzulo 1970]; Mn2+ (3fold activation in presence of MnCl2 equimolar in concentration to ATP) [Cazzulo 1970]
Activators (+) in Geobacillus stearothermophilus: acetyl-CoA (inactive in absence of acetyl-CoA) [Cazzulo 1970]
Inhibitors (-) in Geobacillus stearothermophilus: ADP (competitively with ATP) [Cazzulo 1970]; ATP [Cazzulo 1970]; Avidin [Cazzulo 1970]; L-Asp (antagonizes activation by acetyl-CoA) [Cazzulo 1970]
KM in Geobacillus stearothermophilus: 0.128 mM for pyruvate [Cazzulo 1970]; 0.33 mM for HCO3- [Cazzulo 1970]; 0.38 mM for ATP [Cazzulo 1970]
Specific activity in Geobacillus stearothermophilus: 31.5 µmol/min/mg [Cazzulo 1970]
pH optimum in Geobacillus stearothermophilus: 7.1 (in presence of MnCl2) [Cazzulo 1970]; 8.3 (in presence of MgCl2) [Cazzulo 1970]
Thermal stability in Geobacillus stearothermophilus: Tris hydrochloride, KCl or a mixture of MgCl2 and ATP protects against heat inactivation [Cazzulo 1970]; 55 °C (half-life: 9 min. A mixture of Tris-HCl, potassium bicarbonate, sodium pyruvate, ATP, MgC2l, and acetyl-CoA at concentrations similar to those used in the enzyme assay, protect completely for at least 30 min) [Cazzulo 1970]
Storage in Geobacillus stearothermophilus: 4°C, stable for at least 3 months [Cazzulo 1970]

Protein in Ogataea angusta: ass3 [Ozimek 2003]; studied in [Ozimek 2007, Jitrapakdee 2008, Huberts 2010]
Reaction and mechanism in Ogataea angusta: ATP + pyruvate + HCO3- + H+ = ADP + phosphate + oxaloacetate (reaction mechanism, overview) [Jitrapakdee 2008]
Natural substrates and products in Ogataea angusta: protein, but not the enzyme is essential for import and assembly of alcohol oxidase into peroxisomes [Ozimek 2003]; the transcarboxylase domain of pyruvate carboxylase is essential for assembly of the peroxisomal flavoenzyme alcohol oxidase [Ozimek 2007]; ATP + pyruvate + HCO3- -> ADP + phosphate + oxaloacetate (the catalyzed anaplerotic reaction is very important replenishing oxaloacetate withdrawn from the tricarboxylic acid cycle for various pivotal biochemical pathways, overview) [Jitrapakdee 2008]; in yeast, two metabolic pathways leading to the production of oxaloacetate are the pyruvate carboxylase-catalysed reaction and the glyoxylate cycle.When yeast is grown on acetate, pyruvate carboxylase-catalysed oxaloacetate formation is repressed but the glyoxylate cycle is active, and vice versa if grown on glucose minimal medium [Jitrapakdee 2008]
Substrates and products in Ogataea angusta: ATP + pyruvate + HCO3- -> ADP + phosphate + oxaloacetate [Ozimek 2003]; ATP + pyruvate + HCO3- + H+ -> ADP + phosphate + oxaloacetate [Jitrapakdee 2008]; the enzyme interacts with the biotin protein ligase or holocarboxylase, EC 6.3.4.15, and is associated with the peroxisomal alcohol oxidase [Jitrapakdee 2008]; ATP + pyruvate + HCO3- + H+ -> ADP + oxaloacetate + phosphate [Huberts 2010]
Cofactors in Ogataea angusta: ATP (as MgATP2-, dependent on) [Jitrapakdee 2008]; biotin (dependent on, biotin is covalently attached to a specific lysine residue located about 35 residues from the C-terminus) [Jitrapakdee 2008]; ATP [Huberts 2010]
Metals and ions in Ogataea angusta: Mg2+ (as MgATP2-) [Jitrapakdee 2008]
Function in Ogataea angusta: physiological function (pyruvate carboxylase protein is required for import and assembly of the peroxisomal enzyme alcohol oxidase) [Huberts 2010]
Localisation in Ogataea angusta: cytosol [Ozimek 2003]
Variants in Ogataea angusta: deletion of the PC gene in this yeast impairs alcohol oxidase activity, causing the accumulation of inactive alcohol oxidase in the cytosol [Jitrapakdee 2008]; Y542V/A557Q/S762D (the triple mutation fully inactivates the moonlighting function of Pyc1, but not the enzyme activity of pyruvate carboxylase) [Huberts 2010]
Subunits in Ogataea angusta: all three functional domains, biotin carboxylase, carboxytransferase and biotin carboxyl carrier protein, are located on a single polypeptide chain, domain structures, overview [Jitrapakdee 2008]; tetramer (4 * 120000-130000, alpha4) [Jitrapakdee 2008]
Names used in Ogataea angusta: HpPyc1p [Ozimek 2003]; Pyc1p [Ozimek 2007]; Pyc1 [Huberts 2010]

Protein in Pseudomonas aeruginosa: strain ATCC 17933 [Kretschmar 2002]; studied in [Lai 2006, Choi 2016]; wild-type strain PAO1, genes pycA and pycB ecoding pyruvate carboxylase subunits PycA and PycB [Kukavica-Ibrulj 2008]; soil-isolate [Buch 2008]
Natural substrates and products in Pseudomonas aeruginosa: ATP + pyruvate + HCO3- -> ADP + oxaloacetate + phosphate [Kretschmar 2002]; the enzyme is regulated by a pyruvate carboxylase regulator, encoded by gene PA5437 or pycR, PycR inactivation results in 100 000fold attenuation of virulence in the rat lung in vivo, PycR is a regulator with pleiotropic effects on virulence factors, such as lipase and esterase expression and biofilm formation, which are important for maintenance of Pseudomonas aeruginosa in chronic lung infection, overview [Kukavica-Ibrulj 2008]
Substrates and products in Pseudomonas aeruginosa: ATP + pyruvate + HCO3- + H+ -> ADP + phosphate + oxaloacetate [Buch 2008]
Activators (+) in Pseudomonas aeruginosa: activity strongly influenced by the carbon source used for growth [Kretschmar 2002]
Inhibitors (-) in Pseudomonas aeruginosa: acetyl-CoA (0.1 mM) [Kretschmar 2002]
Specific activity in Pseudomonas aeruginosa: 5.7 µmol/min/mg [Lai 2006]; 19.43 µmol/min/mg (enzyme recombinantly expressed in Pseudomonas aeruginosa) [Lai 2006]; 0.002 µmol/min/mg (cells grown on a phosphate-deficient medium TRP, a coupled assay with malate dehydrogenase) [Buch 2008]; 0.005 µmol/min/mg (cells grown on a phosphate-sufficient minimal medium M9, a coupled assay with malate dehydrogenase) [Buch 2008]
Function in Pseudomonas aeruginosa: physiological function (a gene deletion mutant shows similar morphologies to those of the wild-typewhen succinate is supplied as the carbon source. When glucose or pyruvate is provided as the carbon source, the mutation prevents growth. In the colony morphology assay, the wild type initially produces a smooth colony, which forms wrinkle structures in the centre starting on day 3. The deletion mutant and K572A colonies begin to wrinkle on day 2 and exhibit a flatter morphology with several exaggerated wrinkles in a spoke formation) [Choi 2016]
Variants in Pseudomonas aeruginosa: mutant strain STM5437contains an insertion in the PA5437 or pycR gene encoding for a pyruvate carboxylase regulator, PycR inactivation results in 100000fold attenuation of virulence in the rat lung in vivo, phenotype, overview [Kukavica-Ibrulj 2008]; A55T (mutation in the beta subunit, reduces activity by 50fold and interferes with biotin binding to the active site,mutant exhibits growth on pyruvate similar to the wild type) [Choi 2016]; K451stop (mutation in alpha subunit, disrupts holoenzyme formation) [Choi 2016]; K572A (mutation in the beta subunit, abolishes biotinylation and leads to growth defects in pyruvate that are similar to that of a gene deletion mutant) [Choi 2016]
Subunits in Pseudomonas aeruginosa: oligomer (two pyruvate carboxylase subunits PycA and PycB) [Kukavica-Ibrulj 2008]
Cloning in Pseudomonas aeruginosa: a Pseudomonas aeruginosa strain carrying the T7 polymerase gene can serve as a host for the overexpression of Mycobacterium smegmatis alpha4 under the control of the T7 promoter from a broad-host-range conjugative plasmid. Overexpression occurrs both in aerobic (LB medium) and nitrate-respiring anaerobic (LB medium plus glucose and nitrate) cultures. The latter system presents a simpler option because it involved room temperature cultures in stationary screw-cap bottles. Developed of a Pseudomonas aeruginosa DELTApyc strain that allows the expression of recombinant PYCs in the absence of the native enzyme [Lai 2006]; a Pseudomonas aeruginosa strain carrying the T7 polymerase gene can serve as a host for the overexpression of Pseudomonas aeruginosa alpha4beta4 PYC under the control of the T7 promoter from a broad-host-range conjugative plasmid. Overexpression occurs both in aerobic (LB medium) and nitrate-respiring anaerobic (LB medium plus glucose and nitrate) cultures. The latter system presents a simpler option because it involved room temperature cultures in stationary screw-cap bottles. Development of a Pseudomonas aeruginosa DELTApyc strain that allows the expression of recombinant PYCs in the absence of the native enzyme [Lai 2006]; genes pycA and pycB encoding two subunits are divergently transcribed upstream of pycR encoding for a pyruvate carboxylase regulator PycR, genomic organization of the PA5436-5435, pycAB, operon and the PA5437 or pycR gene, overview [Kukavica-Ibrulj 2008]
Names used in Pseudomonas aeruginosa: PYC [Buch 2008]; pyruvate carboxylase [Buch 2008]

References:
[Charles 1984] Charles, A.M.; Willer, D.W. Pyruvate carboxylase from Thiobacillus novellus: properties and possible function (1984), Can. J. Microbiol., 30, 532-539.
[Charles 1980] Charles, A.M.; Butler, B.J.; Willer, D. Pyruvate carboxylase from the facultative chemolithothrophs Thiobacillus A2 and Thiobacillus novellus (1980), FEMS Microbiol. Lett., 8, 9-12.
[Gurr 1977] Gurr, J.A.; Jones, K.M. Purification and characterization of pyruvate carboxylase from Arthrobacter globiformis (1977), Arch. Biochem. Biophys., 179, 444-455.
[Barden 1975] Barden, R.E.; Taylor, B.L.; Isohashi, F.; Frey, W.H.; Zander, G.; Lee, J.C.; Utter, M.F. Structural properties of pyruvate carboxylase from chicken liver and other sources (1975), Proc. Natl. Acad. Sci. USA, 72, 4308-4312.
[Cazzulo 1970] Cazzulo, J.J.; Sundaram, T.K.; Kornberg, H.L. Properties and regulation of pyruvate carboxylase from Bacillus stearothermophilus (1970), Proc. R. Soc. Lond. B Biol. Sci., 176, 1-19.
[Mukhopadhyay 2000a] Mukhopadhyay, B.; Patel, V.J.; Wolfe, R.S. A stable archaeal pyruvate carboxylase from the hyperthermophile Methanococcus jannaschii (2000), Arch. Microbiol., 174, 406-414.
[Jitrapakdee 1999b] Jitrapakdee, S.; Wallace, J.C. Structure, function and regulation of pyruvate carboxylase (1999), Biochem. J., 340, 1-16.
[Mukhopadhyay 2000b] Mukhopadhyay, B.; Purwantini, E. Pyruvate carboxylase from Mycobacterium smegmatis: stabilization, rapid purification, molecular and biochemical characterization and regulation of the cellular level (2000), Biochim. Biophys. Acta, 1475, 191-206.
[Ozimek 2003] Ozimek, P.; van Dijk, R.; Latchev, K.; Gancedo, C.; Wang, D.Y.; van der Klei, I.J.; Veenhuis, M. Pyruvate carboxylase is an essential protein in the assembly of yeast peroxisomal oligomeric alcohol oxidase (2003), Mol. Biol. Cell, 14, 786-797.
[Agca 2004] Agca, C.; Bidwell, C.A.; Donkin, S.S. Cloning of bovine pyruvate carboxylase and 5' untranslated region variants (2004), Anim. Biotechnol., 15, 47-66.
[Kretschmar 2002] Kretschmar, U.; Rückert, A.; Jeoung, J.H.; Görisch, H. Malate: quinone oxidoreductase is essential for growth on ethanol or acetate in pseudomonas aeruginosa (2002), microbiology, 148, 3839-3847.
[Lai 2006] Lai, H.; Kraszewski, J.L.; Purwantini, E.; Mukhopadhyay, B. Identification of pyruvate carboxylase genes in Pseudomonas aeruginosa PAO1 and development of a P. aeruginosa-based overexpression system for alpha4- and alpha4beta4-type pyruvate carboxylases (2006), Appl. Environ. Microbiol., 72, 7785-7792.
[Ozimek 2007] Ozimek, P.Z.; Klompmaker, S.H.; Visser, N.; Veenhuis, M.; van der Klei, I.J. The transcarboxylase domain of pyruvate carboxylase is essential for assembly of the peroxisomal flavoenzyme alcohol oxidase (2007), FEMS Yeast Res., 7, 1082-1092.
[Jitrapakdee 2008] Jitrapakdee, S.; St Maurice, M.; Rayment, I.; Cleland, W.W.; Wallace, J.C.; Attwood, P.V. Structure, mechanism and regulation of pyruvate carboxylase (2008), Biochem. J., 413, 369-387.
[Hazelton 2008a] Hazelton, S.R.; Koser, S.L.; Bidwell, C.A.; Donkin, S.S. Translational efficiency of bovine pyruvate carboxylase 5' untranslated region messenger ribonucleic acid variants (2008), J. Anim. Sci., 86, 3401-3408.
[Hazelton 2008b] Hazelton, S.R.; Spurlock, D.M.; Bidwell, C.A.; Donkin, S.S. Cloning the genomic sequence and identification of promoter regions of bovine pyruvate carboxylase (2008), J. Dairy Sci., 91, 91-99.
[Kukavica-Ibrulj 2008] Kukavica-Ibrulj, I.; Sanschagrin, F.; Peterson, A.; Whiteley, M.; Boyle, B.; Mackay, J.; Levesque, R.C. Functional genomics of PycR, a LysR family transcriptional regulator essential for maintenance of Pseudomonas aeruginosa in the rat lung (2008), Microbiology, 154, 2106-2118.
[Buch 2008] Buch, A.; Archana, G.; Naresh Kumar, G. Metabolic channeling of glucose towards gluconate in phosphate-solubilizing Pseudomonas aeruginosa P4 under phosphorus deficiency (2008), Res. Microbiol., 159, 635-642.
[Han 2010] Han, J.; Liu, Y.Q. Reduction of islet pyruvate carboxylase activity might be related to the development of type 2 diabetes mellitus in Agouti-K mice (2010), J. Endocrinol., 204, 143-152.
[Si 2009] Si, Y.; Shi, H.; Lee, K. Impact of perturbed pyruvate metabolism on adipocyte triglyceride accumulation (2009), Metab. Eng., 11, 382-390.
[Huberts 2010] Huberts, D.H.; Venselaar, H.; Vriend, G.; Veenhuis, M.; van der Klei, I.J. The moonlighting function of pyruvate carboxylase resides in the non-catalytic end of the TIM barrel (2010), Biochim. Biophys. Acta, 1803, 1038-1042.
[Lazar 2017] Lazar, N.; Fay, A.; Nandakumar, M.; Boyle, K.E.; Xavier, J.; Rhee, K.; Glickman, M.S. Control of biotin biosynthesis in mycobacteria by a pyruvate carboxylase dependent metabolic signal (2017), Mol. Microbiol., 106, 1018-1031 .
[Choi 2016] Choi, P.; Jo, J.; Lin, Y.; Lin, M.; Chou, C.; Dietrich, L.; Tong, L. A distinct holoenzyme organization for two-subunit pyruvate carboxylase (2016), Nat. Commun., 7, 12713 .